# 5-Chloro-2-hydroxy-p-benzoquinone
KEGG compound C21105

Properties
* Formula: C6H3ClO3
* Exact mass: 157.9771
* Mol weight: 158.54

Reactions
* 2,5-Dichlorohydroquinone + FADH2 + Oxygen <=> 5-Chloro-2-hydroxy-p-benzoquinone + FAD + H2O + Cl- (R05446, EC 1.14.14.-)
* 5-Chloro-2-hydroxy-p-benzoquinone + NADH + H+ <=> 5-Chloro-1,2,4-trihydroxybenzene + NAD+ (R11093)

Pathways
* Chlorocyclohexane and chlorobenzene degradation (map00361)
* Metabolic pathways (map01100)
* Microbial metabolism in diverse environments (map01120)

Cross-references
* PubChem: 312642074
